Caption: Inclusion of biosynthetic pathway of l-arginine. Bule color indicates increased pathwag, whereas red color indicates deleted pathwag. GLC glucose, G-6-P glucose-6-phosphate, F-6-P fructose-6-phosphate, F1,6-P fructose-1,6-bisphosphate, PEP phosphoenoypyruvate, ACT-CoA acetyl-CoA, α-KG α-ketoglutarate, ARG l-arginine, G-3-P glyceraldehyde-3-phosphate, GLT l-glutamate, GLU glutamate, OA oxaloacetic acid, PYR pyruvate, ASP aspartic acid, PRO proline
Paper: Improvement of l-arginine production by in silico genome-scale metabolic network model guided genetic engineering. Mingzhu Huang, et al. 3 Biotech. 2020 Mar;10(3):126. PMC7031459, F2
Pathway figure: Inclusion of biosynthetic pathway of l-arginine
